Left side:
- acrylamide: CHEBI:28619; formula C3H5NO, charge 0; SMILES C=CC(N)=O
Right side:
- acrylonitrile: CHEBI:28217; formula C3H3N, charge 0; SMILES C=CC#N
- H2O [water]: CHEBI:15377; formula H2O, charge 0; SMILES O
Reaction SMILES (left to right): C=CC(N)=O>>C=CC#N.[H]O[H]
Status: approved, chemically balanced.

Enzymes curated in Swiss-Prot (2 proteins, 2 organisms):
- Pseudonocardia thermophila: Cobalt-containing nitrile hydratase subunit alpha (Q7SID2; physiological direction right-to-left; experimental; PMID:14717710, PMID:24383915, PMID:38677005, PMID:39447484)
- Rhodococcus erythropolis (Arthrobacter picolinophilus): nthA, Iron-containing nitrile hydratase subunit alpha (P13448; physiological direction right-to-left; experimental; PMID:2659343)

Literature: PMID:2013281, PMID:14717710

These participants make up RHEA:85611: acrylamide = acrylonitrile + H2O
Gene Ontology function: GO:0018822 nitrile hydratase activity
Cross-references: MetaCyc R310-RXN; KEGG R05379
Comment: Published in: Asano Y., Fujishiro K., Tani Y., Yamada H. (1992) Aliphatic Nitrile Hydratase from Arthrobacter sp. J-1 Purification and Characterization. Agric. Biol. Chem. 46: 1165-1174. DOI:10.1271/bbb1961.46.1165
Specific form of: an aliphatic primary amide = an aliphatic nitrile + H2O (RHEA:12673)
